dinoseb
Rattus norvegicus, Comparative Toxicogenomics Database, MeSH C018527

Effects on cell and tissue processes:
- dinoseb results in decreased plasma membrane organization, in PC12 Cells (PMID 28774849)
- dinoseb results in decreased plasma membrane organization, in Neurons, Cell Line, Transformed (PMID 28774849)
- dinoseb results in increased positive regulation of cytosolic calcium ion concentration, in PC12 Cells (PMID 28774849)
- dinoseb results in increased positive regulation of cytosolic calcium ion concentration, in Neurons, Cell Line, Transformed (PMID 28774849)
- dinoseb results in increased positive regulation of reactive oxygen species biosynthetic process, in Neurons, Cell Line, Transformed (PMID 28774849)
- dinoseb results in increased positive regulation of reactive oxygen species biosynthetic process, in PC12 Cells (PMID 28774849)
- dinoseb affects regulation of cellular metabolic process, in PC12 Cells, Mitochondria (PMID 28774849)
- dinoseb affects regulation of cellular metabolic process, in Neurons, Cell Line, Transformed, Mitochondria (PMID 28774849)
